Regulon: LtbR regulon
Organism: Saccharomonospora viridis DSM 43017
Source: RegPrecise 3
Regulator type: Transcription factor
Regulation mode: repressor
Size: 3 genes in 2 operons
Method: comparative genomics reconstruction; positions are relative to the first gene's start codon
Biological process: Leucine biosynthesis
Regulator family: IclR
Regulator locus tag: Svir_09050
Regulog: LtbR - Frankineae/Propionibacterineae/Pseudonocardiaceae

Regulated operons:
Operon ltbR
  Sites: TATCCCAAATCGCGAGATT at -107 (score 4.4); AGTATCGCTTTGTGGGACA at -86 (score 4.5)
  ltbR (Svir_09050): Leucine biosynthesis transcriptional regulator LtbR, IclR family
Operon leuC-leuD
  Sites: TGTCCCACAAAGCGATACT at -100 (score 4.5); AATCTCGCGATTTGGGATA at -79 (score 4.4)
  leuC (Svir_09060): 3-isopropylmalate dehydratase large subunit (EC 4.2.1.33)
  leuD (Svir_09070): 3-isopropylmalate dehydratase small subunit (EC 4.2.1.33)
